MNXR188475: Mycolic Acid Methyl Hydroxyl Addition

Reaction: S-adenosyl-L-homocysteine + Methyl hydroxy keto meroacid ACP (1 cyclopropane ring) = S-adenosyl-L-methionine + Keto meroacid ACP + H2O
Not balanced or not checked.
Compounds:
- S-adenosyl-L-homocysteine (MNXM1102167; chebi:57856), C14H20N6O5S, charge 0, SMILES NC1=NC=NC2=C1N=CN2[C@@H]1O[C@H](CSCC[C@H]([NH3+])C(=O)[O-])[C@@H](O)[C@H]1O
- Methyl hydroxy keto meroacid ACP (1 cyclopropane ring) (MNXM7526; biggM:mkmeroacidACP)
- S-adenosyl-L-methionine (MNXM1363767; chebi:59789), C15H23N6O5S, charge 1, SMILES C[S+](CC[C@H]([NH3+])C(=O)[O-])C[C@H]1O[C@@H](N2C=NC3=C2N=CN=C3N)[C@H](O)[C@@H]1O
- Keto meroacid ACP (MNXM91621; biggM:kmeroacidACP)
- H2O (WATER; mnx:WATER), H2O, charge 0, SMILES [H]O[H]

The same reaction in each source database:
- BiGG MYC1M2: S-Adenosyl-L-homocysteine + H+ + Methyl hydroxy keto meroacid ACP (1 cyclopropane ring) = S-Adenosyl-L-methionine + H2O H2O + Keto meroacid ACP
- ModelSEED rxn10632 (Mycolic Acid Methyl Hydroxyl Addition; MYC1M2): H2O + S-Adenosyl-L-methionine + keto meroacid ACP = S-Adenosyl-homocysteine + H+ + methyl hydroxy keto meroacid ACP (1 cyclopropane ring)
